(2E,4E)-2,4-Dihydroxy-4-[6-(4-hydroxyphenyl)-2,4-dioxodihydro-2H-pyran-3(4H)-ylidene]but-2-enoate
KEGG compound C22569

Properties:
Formula: C15H12O8
Exact mass: 320.0532
Mol weight: 320.25

Reactions:
5,7,8-Trihydroxy-2-(4-hydroxyphenyl)-2,3-dihydro-4H-chromen-4-one <=> (2E,4E)-2,4-Dihydroxy-4-[6-(4-hydroxyphenyl)-2,4-dioxodihydro-2H-pyran-3(4H)-ylidene]but-2-enoate (R13075)
(2E,4E)-2,4-Dihydroxy-4-[6-(4-hydroxyphenyl)-2,4-dioxodihydro-2H-pyran-3(4H)-ylidene]but-2-enoate + H2O <=> 5-(4-Hydroxyphenyl)-3-oxovalero-delta-lactone + Oxaloacetate (R13076)

Pathways:
Degradation of flavonoids (map00946)

Cross-references:
PubChem: 497619928
